SP4 (Sp4 transcription factor)
Homo sapiens, TRRUST v2

Content: regulatory links found by sentence-based text mining and checked by hand

Activated targets (6):
- ASS1 (argininosuccinate synthase 1): PMID 19934275
- ERBB2 (erb-b2 receptor tyrosine kinase 2): PMID 22553354
- MAOB (monoamine oxidase B): PMID 11259630
- NFKB1 (nuclear factor kappa B subunit 1): PMID 20538607
- YY1 (YY1 transcription factor): PMID 22553354
- RELA (RELA proto-oncogene, NF-kB subunit): PMID 20538607

Targets reported both ways (1):
- KDR (kinase insert domain receptor): PMID 16574784, 16678129

Targets, direction not stated (4):
- BIRC5 (baculoviral IAP repeat containing 5): PMID 22334592
- CCND1 (cyclin D1): PMID 22334592
- PDE6B (phosphodiesterase 6B): PMID 11438531
- FGFR3 (fibroblast growth factor receptor 3): PMID 22334592
